FKBP4: pathway-derived functional interactions
Reactome functional interaction network. Organism: Homo sapiens.

- FKBP4 acts on [catalysis, shared input] ESR1.
- FKBP4 is acted on by [activation] ACTR10, ACTR1A, CAPZA1, CAPZA2, CAPZA3, CAPZB, DCTN1, DCTN2, DCTN3, DCTN4, DCTN5, DCTN6, DYNC1H1, DYNC1I1, DYNC1I2, DYNC1LI1, DYNC1LI2, DYNLL1, DYNLL2.
- FKBP4 is functionally linked, without direction, to [same complex, same reaction, shared input] AR.
- FKBP4 is functionally linked, without direction, to [same complex, shared input] HSF1, HSP90AA1, HSP90AB1, HSPA1B, HSPA8, NR3C1, NR3C2, PGR, PTGES3, STIP1.
- FKBP4 is functionally linked, without direction, to [shared input] FKBP5.